Organism: Homo sapiens
Location: Membrane; Multi-pass membrane protein
General function: Involved in ion channel activity
Specific function: Pore-forming (alpha) subunit of voltage-gated potassium channel. Elicits a slowly activating, outward rectifying current. Channel properties may be modulated by cAMP and subunit assembly
Domains: cNMP_binding (PF00027), Ion_trans (PF00520), PAS_3 (PF08447)

Associated metabolites:
Cyclic AMP

Gene Ontology:
Component: membrane; cell part
Function: protein kinase activity; transporter activity; transmembrane transporter activity; substrate-specific transmembrane transporter activity; ion transmembrane transporter activity; two-component sensor activity; ion channel activity; cation channel activity; potassium channel activity; voltage-gated potassium channel activity; protein histidine kinase activity; catalytic activity; transferase activity; transferase activity, transferring phosphorus-containing groups; kinase activity; molecular transducer activity; signal transducer activity
Process: regulation of transcription; signal transduction; potassium ion transport; monovalent inorganic cation transport; establishment of localization; transport; biological regulation; regulation of biological process; transmembrane transport; regulation of metabolic process; regulation of macromolecule metabolic process; regulation of gene expression; two-component signal transduction system (phosphorelay); signal transmission; signaling process; cation transport; ion transport; regulation of transcription, dna-dependent; regulation of cellular process

References:
PMID 16641997, PMID 11897058, PMID 12890647

Protein: Potassium voltage-gated channel subfamily H member 8 (gene KCNH8, UniProt Q96L42, HMDBP08147, locus 3p24.3); also called ELK channel 3, ELK1, ELK3, Ether-a-go-go-like potassium channel 3, Voltage-gated potassium channel subunit Kv12.1, hElk1